Caption: Expression patterns of genes of the antioxidant action of vitamin C signaling pathway in the intestinal tissue. (A) Intestinal tissue exposed to 10 μM DON; (B) Intestinal tissue exposed to S. cerevisiae boulardii and 10 μM DON. Red nodes represent up-regulated genes, and green nodes represent down-regulated genes identified in our differential expression analysis. Darker node colors indicate more extreme (high or low) up- or down-regulation of the respective gene. White nodes represent genes involved in the signaling pathway that were not identified in the microarray analysis. The red circles indicate genes showing different expression pattern in both conditions.
Paper: Saccharomyces cerevisiae boulardii Reduces the Deoxynivalenol-Induced Alteration of the Intestinal Transcriptome. Imourana Alassane-Kpembi, et al. Toxins (Basel). 2018 May;10(5):199. PMC5983255, F6
Pathway figure: Expression patterns of genes of the antioxidant action of vitamin C signaling pathway in the intestinal tissue
